MNXR121215: N-terminal amino-acid N(alpha)-acetyltransferase NatA

Reaction: L-seryl group + acetyl-CoA = N-terminal N(alpha)-acetyl-L-serine residue + CoA
Not balanced or not checked.
Compounds:
- L-seryl group (MNXM106009; chebi:32838), C3H6NO2*, charge 0, SMILES [*]C(=O)[C@@H](N)CO
- acetyl-CoA (MNXM1104266; chebi:57288), C23H34N7O17P3S, charge -4, SMILES CC(=O)SCCNC(=O)CCNC(=O)[C@H](O)C(C)(C)COP(=O)([O-])OP(=O)([O-])OC[C@H]1O[C@@H](N2C=NC3=C2N=CN=C3N)[C@H](O)[C@@H]1OP(=O)([O-])[O-]
- N-terminal N(alpha)-acetyl-L-serine residue (MNXM147213; chebi:83690), C5H8NO3*, charge 0, SMILES [*]C(=O)[C@H](CO)NC(C)=O
- CoA (MNXM727276; chebi:57287), C21H32N7O16P3S, charge -4, SMILES CC(C)(COP(=O)([O-])OP(=O)([O-])OC[C@H]1O[C@@H](N2C=NC3=C2N=CN=C3N)[C@H](O)[C@@H]1OP(=O)([O-])[O-])[C@@H](O)C(=O)NCCC(=O)NCCS
EC numbers: 2.3.1.255 (N-terminal amino-acid N(alpha)-acetyltransferase NatA); 2.3.1.257 (N-terminal L-serine N(alpha)-acetyltransferase NatD)

The same reaction in each source database:
- MetaCyc RXN-17863: acetyl-CoA + an N-terminal L-seryl-[protein] => an N-terminal Nalpha-acetyl-L-seryl-[protein] + coenzyme A + H+
- MetaCyc RXN-17865: acetyl-CoA + an N-terminal-L-seryl-[histone H2A] => an N-terminal Nalpha-acetyl-L-seryl-[histone H2A] + coenzyme A + H+
- MetaCyc RXN-17866: acetyl-CoA + an N-terminal-L-seryl-[histone H4] => an N-terminal Nalpha-acetyl-L-seryl-[histone H4] + coenzyme A + H+
